Automatic matches of the figure's words to Caenorhabditis elegans gene names (unchecked): elt-1, lin-66, lin-4, lin-28, mir-48, mir-84, let-7, mir-241, lin-41, lin-46, hbl-1, lin-29, lin-14

Caption: Proposed role for elt-1/GATA in the heterochronic gene regulatory network. Arrows and T-bars indicated positive and negative regulatory relationships, respectively. Model adapted from Resnick, McCulloch, and Rougvie (2010) [].
Paper: The GATA Factor elt-1 Regulates C. elegans Developmental Timing by Promoting Expression of the let-7 Family MicroRNAs. Max L. Cohen, et al. PLoS Genet. 2015 Mar;11(3):e1005099. PMC4376641, F5
Pathway figure: The GATA Factor elt-1 Regulates C. elegans Developmental Timing by Promoting Expression of the let-7 Family MicroRNAs
